Pathway: L-tryptophan biosynthesis
Organism: Bacteroides fragilis (strain ATCC 25285 / DSM 2151 / CCUG 4856 / JCM 11019 / LMG 10263 / NCTC 9343 / Onslow / VPI 2553 / EN-2)

Class: Amino-acid biosynthesis

Sub-pathway: L-tryptophan from chorismate
Step 2 of 5: Anthranilate phosphoribosyltransferase, gene trpD (BF2675), UniProt Q5LBZ5, EC 2.4.2.18
  N-(5-phospho-beta-D-ribosyl)anthranilate + diphosphate = 5-phospho-alpha-D-ribose 1-diphosphate + anthranilate [RHEA:11768]
  Cofactors: Mg(2+)
  Evidence for the pathway: by sequence model
Step 5 of 5: Tryptophan synthase alpha chain, gene trpA (BF2678), UniProt Q5LBZ2, EC 4.2.1.20
  (1S,2R)-1-C-(indol-3-yl)glycerol 3-phosphate + L-serine = D-glyceraldehyde 3-phosphate + L-tryptophan + H2O [RHEA:10532]
  Function: The alpha subunit is responsible for the aldol cleavage of indoleglycerol phosphate to indole and glyceraldehyde 3-phosphate.
  Evidence for the pathway: by sequence model
Step 5 of 5: Tryptophan synthase beta chain, gene trpB (BF2672), UniProt Q5LBZ8, EC 4.2.1.20
  (1S,2R)-1-C-(indol-3-yl)glycerol 3-phosphate + L-serine = D-glyceraldehyde 3-phosphate + L-tryptophan + H2O [RHEA:10532]
  Cofactors: pyridoxal 5'-phosphate
  Evidence for the pathway: by sequence model
